Target: SDHAF2
Organism: Homo sapiens
Identifier: Q9NX18
Protein name: Succinate dehydrogenase assembly factor 2, mitochondrial

Regulation collected from pathway and interaction resources:
- STAT1 (Signal transducer and activator of transcription 1-alpha/beta) induces transcription of SDHAF2 [ORegAnno, DoRothEA confidence D; PMID 22951020]
- Binding partners, no direction known: CCDC90B [HPRD, SPIKE; PMID 16169070]; EEF1A1 [HPRD, SPIKE; PMID 16169070]; ELP1 [HPRD, InnateDB, SPIKE; PMID 16169070]; IMMT [HPRD, SPIKE; PMID 16169070]

Intercellular roles and location: intracellular